Pathway figure: Signaling pathways and targeted therapy for myocardial infarction
Paper: Signaling pathways and targeted therapy for myocardial infarction. Qing Zhang, et al. Signal Transduct Target Ther. 2022;7:78. PMC8913803, F2
Automatic matches of the figure's words to Homo sapiens gene names (unchecked): GAS5, PTEN, GSK3B, EZH2, CS, NOTCH4, NOTCH2, NOTCH1, NOTCH3, HEY, JAM2

Caption: a PI3K/Akt signaling pathway and targeted therapy in Myocardial infarction (MI). PI3K/Akt is involved in the regulation of cardiac remodeling, regeneration, and repair post-ischemia. This pathway responds to the stimulus, likewise growth factor/growth factor receptor signaling and so on. Phosphorylated PI3K and Akt activate the downstream molecules, VEGF, eNOS, while inhibiting mTOR(C1), GSK-3β, FOXO, respectively. GF, growth factor; GFR growth factor receptor, PI3K Phosphoinositide-3 kinase, Akt protein kinase B, PIP2 phosphatidylinositol 4,5-bisphosphate, PIP3 phosphatidylinositol 3,4,5-trisphosphate, PDK phosphoinositide dependent kinase, PH Pleckstrin homology, PTEN phosphatase and tensin homolog, VEGF vascular endothelial growth factor, eNOS endothelial nitric oxide synthase, mTORC1/2 mammalian target of rapamycin complex 1/2, GSK-3β glycogen synthase kinase 3β, FOXO forkhead box subfamily O, AZIN2-sv lncRNA-AZIN2 splice variant, S1P sphingosine-1-phosphate, Ezh2 enhancer of zeste homolog 2. b Notch signaling pathway and targeted therapy in MI. RBP-JК recombination signal-binding protein-JК, NICD notch intracellular domain, CSL CBF1/Rbpj (mammalian), Su(H) (Drosophila), and Lag-1 (Caenorhabditis elegans), CX Chuanxiong, CS Chishao VA velvet antler, YQHX Yiqihuoxue prescription, AGS astragaloside
